Compound: Istamycin B
KEGG compound C17991

Properties
* Formula: C17H35N5O5
* Exact mass: 389.2638
* Mol weight: 389.49

Cross-references
* CAS: 72523-64-9
* PubChem: 96024211
* ChEBI: 81442
* KNApSAcK: C00018249
* NIKKAJI: J122.675D
